Pathway: fatty acid biosynthesis
Organism: Methylocella silvestris (strain DSM 15510 / CIP 108128 / LMG 27833 / NCIMB 13906 / BL2)

Class: Lipid metabolism

Member: Acyl carrier protein, gene acpP (Msil_0894), UniProt B8ESH4
  Location: Cytoplasm
  Function: Carrier of the growing fatty acid chain in fatty acid biosynthesis.
  Evidence for the pathway: by sequence model
